# dolichyl-diphosphooligosaccharide:protein-L-asparagine oligopolysaccharidotransferase
KEGG reaction R04216

[Equation]
Dolichyl diphosphooligosaccharide + Protein asparagine <=> Dolichyl diphosphate + Glycoprotein with the oligosaccharide chain attached by N-glycosyl linkage to protein L-asparagine

[Compounds]
Dolichyl diphosphate (C00621, C20H38O7P2(C5H8)n)
Protein asparagine (C03021, C5H7N3O3R2)
Dolichyl diphosphooligosaccharide (C04213, C36H63N2O17P2R(C5H8)n)
Glycoprotein with the oligosaccharide chain attached by N-glycosyl linkage to protein L-asparagine (C11572, C21H32N5O13R3)

[Substrate-product pairs]
Dolichyl diphosphate / Dolichyl diphosphooligosaccharide (RC00005)
Protein asparagine / Glycoprotein with the oligosaccharide chain attached by N-glycosyl linkage to protein L-asparagine (RC00482)

[Enzymes]
dolichyl-diphosphooligosaccharide---protein glycotransferase (EC 2.4.99.18)

[Orthologs]
dolichyl-diphosphooligosaccharide---protein glycosyltransferase (STT3, K07151): human STT3B, STT3A; budding yeast STT3; Arabidopsis STT3B, STT3A

[Cross-references]
RHEA: 22983
